MNXR121128: phospholipase A2

Reaction: a 1-(1-alkenyl)-sn-glycero-3-phosphocholine + a fatty acid = a plasmenylcholine + H2O
Not balanced or not checked.
Compounds:
- a 1-(1-alkenyl)-sn-glycero-3-phosphocholine (MNXM730074; metacycM:CPD-563), C10H21NO6P*, charge 0, SMILES [*]/C=C/OC[C@@H](O)COP(=O)([O-])OCC[N+](C)(C)C
- a fatty acid (MNXM739618; metacycM:Fatty-Acids), CO2*, charge -1, SMILES [*]C(=O)[O-]
- a plasmenylcholine (MNXM730345; metacycM:PLASMENYLCHOLINE), C11H20NO7P*2, charge 0, SMILES [*]/C=C/OC[C@H](COP(=O)([O-])OCC[N+](C)(C)C)OC([*])=O
- H2O (WATER; mnx:WATER), H2O, charge 0, SMILES [H]O[H]
EC numbers: 3.1.1.4 (phospholipase A2)

The same reaction in each source database:
- MetaCyc RXN-17736: a plasmenylcholine + H2O => a fatty acid + a 1-(1-alkenyl)-sn-glycero-3-phosphocholine + H+
